Regulator: FHIT
Type: protein
Organism: Homo sapiens
Identifier: P49789
Protein name: Bis(5'-adenosyl)-triphosphatase

Targets:
FHIT up-regulates TP53 (indirect). PMID 15313915
FHIT down-regulates AKT (protein family) (indirect). PMID 16407838
FHIT down-regulates AKT1 (indirect). PMID 16407838
FHIT down-regulates AKT2 (indirect). PMID 16407838
FHIT down-regulates AKT3 (indirect). PMID 16407838
FHIT down-regulates MDM2 (indirect). PMID 15313915
FHIT down-regulates CTNNB1 by binding. PMID 18077326
FHIT represses the expression of AXIN2 by transcriptional regulation (indirect). PMID 18077326
FHIT represses the expression of BIRC5 by transcriptional regulation (indirect). PMID 18077326
FHIT represses the expression of MMP14 by transcriptional regulation (indirect). PMID 18077326